MNXR103974: RE3572

Reaction: NADH (MNXM10) + H(+) (MNXM1) + CoA-20-COOH-18-oxo-LTE4 (MNXM736782) = 18(R)-hydroxy-20-oxo-20-CoA-LTE4 (MNXM734408) + NAD(+) (MNXM8)
Mass and charge balanced.
Compounds:
- NADH (MNXM10; chebi:57945), C21H27N7O14P2, charge -2, SMILES NC(=O)C1=CN([C@@H]2O[C@H](COP(=O)([O-])OP(=O)([O-])OC[C@H]3O[C@@H](N4C=NC5=C4N=CN=C5N)[C@H](O)[C@@H]3O)[C@@H](O)[C@H]2O)C=CC1
- H(+) (MNXM1; mnx:PROTON), H, charge 1, SMILES [H+]
- CoA-20-COOH-18-oxo-LTE4 (MNXM736782; biggM:CE6189), C44H62N8O23P3S2, charge -5, SMILES CC(C)(COP(=O)([O-])OP(=O)([O-])OC[C@H]1O[C@@H](N2C=NC3=C(N)N=CN=C32)[C@@H](O)[C@H]1OP(=O)([O-])[O-])C(O)C(=O)NCCC(=O)NCCSC(=O)CC(=O)CC/C=C\C/C=C\C=C\C=C\[C@@H](SC[C@@H]([NH3+])C(=O)[O-])[C@@H](O)CCCC(=O)[O-]
- 18(R)-hydroxy-20-oxo-20-CoA-LTE4 (MNXM734408; biggM:CE6192), C44H64N8O23P3S2, charge -5, SMILES CC(C)(COP(=O)([O-])OP(=O)([O-])OC[C@H]1O[C@@H](N2C=NC3=C(N)N=CN=C32)[C@@H](O)[C@H]1OP(=O)([O-])[O-])C(O)C(=O)NCCC(=O)NCCSC(=O)C[C@H](O)CC/C=C\C/C=C\C=C/C=C/[C@@H](SC[C@@H]([NH3+])C(=O)[O-])[C@@H](O)CCCC(=O)[O-]
- NAD(+) (MNXM8; chebi:57540), C21H26N7O14P2, charge -1, SMILES NC(=O)C1=CC=C[N+]([C@@H]2O[C@H](COP(=O)([O-])OP(=O)([O-])OC[C@H]3O[C@@H](N4C=NC5=C4N=CN=C5N)[C@H](O)[C@@H]3O)[C@@H](O)[C@H]2O)=C1

The same reaction in each source database:
- BiGG RE3572X (RE3572): Nicotinamide adenine dinucleotide + 18(R)-hydroxy-20-oxo-20-CoA-LTE4 = H+ + Nicotinamide adenine dinucleotide - reduced + CoA-20-COOH-18-oxo-LTE4
